Organism: Ruegeria sp. (strain TM1040) (Silicibacter sp.)

Sub-pathway: L-arginine from L-ornithine and carbamoyl phosphate
Step 1 of 3: Ornithine carbamoyltransferase, gene argF (TM1040_0666), UniProt Q1GIW7, EC 2.1.3.3
  carbamoyl phosphate + L-ornithine = L-citrulline + phosphate + H(+) [RHEA:19513]
  Location: Cytoplasm
  Evidence for the pathway: by sequence model
Step 2 of 3: Argininosuccinate synthase, gene argG (TM1040_2883), UniProt Q1GCK1, EC 6.3.4.5
  L-citrulline + L-aspartate + ATP = 2-(N(omega)-L-arginino)succinate + AMP + diphosphate + H(+) [RHEA:10932]
  Location: Cytoplasm
  Evidence for the pathway: by sequence model

Sub-pathway: N(2)-acetyl-L-ornithine from L-glutamate
Step 2 of 4: Acetylglutamate kinase, gene argB (TM1040_0301), UniProt Q1GJY2, EC 2.7.2.8
  N-acetyl-L-glutamate + ATP = N-acetyl-L-glutamyl 5-phosphate + ADP [RHEA:14629]
  Location: Cytoplasm
  Function: Catalyzes the ATP-dependent phosphorylation of N-acetyl-L-glutamate.
  Evidence for the pathway: by sequence model
Step 3 of 4: N-acetyl-gamma-glutamyl-phosphate reductase, gene argC (TM1040_1123), UniProt Q1GHL0, EC 1.2.1.38
  N-acetyl-L-glutamate 5-semialdehyde + phosphate + NADP(+) = N-acetyl-L-glutamyl 5-phosphate + NADPH + H(+) [RHEA:21588]
  Location: Cytoplasm
  Function: Catalyzes the NADPH-dependent reduction of N-acetyl-5-glutamyl phosphate to yield N-acetyl-L-glutamate 5-semialdehyde.
  Evidence for the pathway: by sequence model

Pathway: L-arginine biosynthesis (amino-acid biosynthesis) in Ruegeria sp. (strain TM1040) (Silicibacter sp.).
